RHEA:54600: octanoyl-CoA + 2-oxoglutarate + O2 = 2-hydroxyoctanoyl-CoA + succinate + CO2

Left side:
- octanoyl-CoA [octanoyl-CoA(4−)]: CHEBI:57386; formula C29H46N7O17P3S, charge -4; SMILES CCCCCCCC(=O)SCCNC(=O)CCNC(=O)[C@H](O)C(C)(C)COP(=O)([O-])OP(=O)([O-])OC[C@H]1O[C@@H](n2cnc3c(N)ncnc32)[C@H](O)[C@@H]1OP(=O)([O-])[O-]
- 2-oxoglutarate [2-oxoglutarate(2−)]: CHEBI:16810; formula C5H4O5, charge -2; SMILES O=C([O-])CCC(=O)C(=O)[O-]
- O2 [dioxygen]: CHEBI:15379; formula O2, charge 0; SMILES O=O
Right side:
- 2-hydroxyoctanoyl-CoA [2-hydroxyoctanoyl-CoA(4−)]: CHEBI:138290; formula C29H46N7O18P3S, charge -4; SMILES CCCCCCC(O)C(=O)SCCNC(=O)CCNC(=O)[C@H](O)C(C)(C)COP(=O)([O-])OP(=O)([O-])OC[C@H]1O[C@@H](n2cnc3c(N)ncnc32)[C@H](O)[C@@H]1OP(=O)([O-])[O-]
- succinate [succinate(2−)]: CHEBI:30031; formula C4H4O4, charge -2; SMILES O=C([O-])CCC(=O)[O-]
- CO2 [carbon dioxide]: CHEBI:16526; formula CO2, charge 0; SMILES O=C=O
Reaction SMILES (left to right): CCCCCCCC(=O)SCCNC(=O)CCNC(=O)[C@H](O)C(C)(C)COP(=O)([O-])OP(=O)([O-])OC[C@H]1O[C@@H](N2C=NC3=C2N=CN=C3N)[C@H](O)[C@@H]1OP(=O)([O-])[O-].O=C([O-])CCC(=O)C(=O)[O-].O=O>>CCCCCCC(O)C(=O)SCCNC(=O)CCNC(=O)[C@H](O)C(C)(C)COP(=O)([O-])OP(=O)([O-])OC[C@H]1O[C@@H](N2C=NC3=C2N=CN=C3N)[C@H](O)[C@@H]1OP(=O)([O-])[O-].O=C([O-])CCC(=O)[O-].O=C=O
Status: approved, chemically balanced.

Enzymes curated in Swiss-Prot (4 proteins, 4 organisms):
- Homo sapiens (Human): PHYH, Phytanoyl-CoA dioxygenase, peroxisomal (O14832; physiological direction left-to-right; experimental; PMID:12031666)
- Bos taurus (Bovine): PHYH, Phytanoyl-CoA dioxygenase, peroxisomal (O18778; physiological direction left-to-right; by similarity)
- Mus musculus (Mouse): Phyh, Phytanoyl-CoA dioxygenase, peroxisomal (O35386; physiological direction left-to-right; by similarity)
- Rattus norvegicus (Rat): Phyh, Phytanoyl-CoA dioxygenase, peroxisomal (P57093; physiological direction left-to-right; by similarity)

Literature: PMID:12031666
